Cofactor and Prosthetic Group Biosynthesis in Escherichia coli O157:H7 str. EDL933 (part 1 of 2)
Subsystem of iZ_1308, a genome-scale metabolic model of Escherichia coli O157:H7 str. EDL933. It holds 228 reactions and 180 genes.

reaction | equation | compartment | EC | gene rule | PMID
Acyl-carrier protein synthase | Apoprotein + CoA => Acyl carrier protein + H+ + Adenosine 3',5'-bisphosphate | cytosol | 2.7.8.7 | Z4867 or acpS [Z3844] | -
4-amino-4-deoxychorismate synthase | Chorismate + L-Glutamine => 4-amino-4-deoxychorismate + L-Glutamate | cytosol | 2.6.1.85 | pabA [Z4721] and pabB [Z2855] | -
4-aminobenzoate synthase | 4-amino-4-deoxychorismate => 4-Aminobenzoate + H+ + Pyruvate | cytosol | 4.1.3.38 | pabC [Z1735] | -
Dihydropteroate synthase | 4-Aminobenzoate + 6-hydroxymethyl-dihydropterin pyrophosphate => Dihydropteroate + Diphosphate | cytosol | 2.5.1.15 | folP [Z4539] | -
Dihydrofolate synthase | ATP + Dihydropteroate + L-Glutamate => ADP + 7,8-Dihydrofolate + H+ + Phosphate | cytosol | 6.3.2.12, 6.3.2.17 | folC [Z3577] | -
Dihydrofolate reductase | 7,8-Dihydrofolate + H+ + NADPH <=> NADP+ + 5,6,7,8-Tetrahydrofolate | cytosol | 1.5.1.3 | ydgB [Z2606] or Z0055 | -
1-deoxy-D-xylulose 5-phosphate synthase | Glyceraldehyde 3-phosphate + H+ + Pyruvate => CO2 + 1-deoxy-D-xylulose 5-phosphate | cytosol | 2.2.1.7 | dxs [Z0523] | -
1-deoxy-D-xylulose reductoisomerase | 1-deoxy-D-xylulose 5-phosphate + H+ + NADPH => 2-C-methyl-D-erythritol 4-phosphate + NADP+ | cytosol | 1.1.1.267 | yaeM [Z0184] | -
2-C-methyl-D-erythritol 4-phosphate cytidylyltransferase | 2-C-methyl-D-erythritol 4-phosphate + CTP + H+ => 4-(cytidine 5'-diphospho)-2-C-methyl-D-erythritol + Diphosphate | cytosol | 2.7.7.60 | ygbP [Z4055] | -
4-(cytidine 5'-diphospho)-2-C-methyl-D-erythritol kinase | 4-(cytidine 5'-diphospho)-2-C-methyl-D-erythritol + ATP => 2-phospho-4-(cytidine 5'-diphospho)-2-C-methyl-D-erythritol + ADP + H+ | cytosol | 2.7.1.148 | ychB [Z1979] | -
2-C-methyl-D-erythritol 2,4-cyclodiphosphate synthase | 2-phospho-4-(cytidine 5'-diphospho)-2-C-methyl-D-erythritol => 2-C-methyl-D-erythritol 2,4-cyclodiphosphate + CMP | cytosol | 4.6.1.12 | ygbB [Z4054] | -
2C-methyl-D-erythritol 2,4 cyclodiphosphate dehydratase | 2-C-methyl-D-erythritol 2,4-cyclodiphosphate + 2 Flavodoxin reduced + H+ => 2 Flavodoxin semi oxidized + 1-hydroxy-2-methyl-2-(E)-butenyl 4-diphosphate + H2O | cytosol | - | (fldB [Z4233] and gcpE [Z3778]) or (fldA [Z0832] and gcpE [Z3778]) | -
1-hydroxy-2-methyl-2-(E)-butenyl 4-diphosphate reductase (dmpp) | 1-hydroxy-2-methyl-2-(E)-butenyl 4-diphosphate + H+ + NADH => Dimethylallyl diphosphate + H2O + NAD+ | cytosol | 1.17.1.2 | lytB [Z0034] | -
Dimethylallyltranstransferase | Dimethylallyl diphosphate + Isopentenyl diphosphate => Geranyl diphosphate + Diphosphate | cytosol | 2.5.1.1 | ispA [Z0524] | -
Geranyltranstransferase | Geranyl diphosphate + Isopentenyl diphosphate => Farnesyl diphosphate + Diphosphate | cytosol | 2.5.1.10 | ispA [Z0524] | -
Heme O synthase | Farnesyl diphosphate + H2O + Protoheme => Heme O + Diphosphate | cytosol | 2.5.1.- | cyoE [Z0531] | -
Octaprenyl pyrophosphate synthase | Farnesyl diphosphate + 5 Isopentenyl diphosphate => All-trans-Octaprenyl diphosphate + 5 Diphosphate | cytosol | 2.5.1.90 | ispB [Z4550] | -
1,4-dihydroxy-2-naphthoate octaprenyltransferase | 1,4-Dihydroxy-2-naphthoate + H+ + All-trans-Octaprenyl diphosphate => 2-Demethylmenaquinol 8 + CO2 + Diphosphate | cytosol | 2.5.1.74 | menA [Z5477] | -
S-adenosylmethione:2-demthylmenaquinole methyltransferase (menaquinone 8) | 2-Demethylmenaquinol 8 + S-Adenosyl-L-methionine => S-Adenosyl-L-homocysteine + H+ + Menaquinol 8 | cytosol | 2.1.1.163 | ubiE [Z5355] | -
Hydroxybenzoate octaprenyltransferase | 4-Hydroxybenzoate + All-trans-Octaprenyl diphosphate => 3-Octaprenyl-4-hydroxybenzoate + Diphosphate | cytosol | 2.5.1.39 | ubiA [Z5639] | -
Octaprenyl-hydroxybenzoate decarboxylase | 3-Octaprenyl-4-hydroxybenzoate + H+ => 2-Octaprenylphenol + CO2 | cytosol | 4.1.1.98 | yigC [Z5364] and ubiX [Z3573] | -
2-Octaprenylphenol hydroxylase | 2-Octaprenylphenol + 0.5 O2 => 2-Octaprenyl-6-hydroxyphenol | cytosol | - | yigR [Z5357] | -
2-octaprenyl-6-hydroxyphenol methylase | 2-Octaprenyl-6-hydroxyphenol + S-Adenosyl-L-methionine => 2-Octaprenyl-6-methoxyphenol + S-Adenosyl-L-homocysteine + H+ | cytosol | 2.1.1.222 | ubiG [Z3486] | -
2-octaprenyl-6-methoxyphenol hydroxylase | 2-Octaprenyl-6-methoxyphenol + 0.5 O2 => 2-Octaprenyl-6-methoxy-1,4-benzoquinol | cytosol | - | ubiH [Z4244] | -
2-Octaprenyl-6-methoxy-benzoquinol methylase | 2-Octaprenyl-6-methoxy-1,4-benzoquinol + S-Adenosyl-L-methionine => 2-Octaprenyl-3-methyl-6-methoxy- 1,4-benzoquinol + S-Adenosyl-L-homocysteine + H+ | cytosol | 2.1.1.201 | ubiE [Z5355] | -
2-Octaprenyl-3-methyl-6-methoxy-1,4-benzoquinol hydroxylase | 2-Octaprenyl-3-methyl-6-methoxy- 1,4-benzoquinol + 0.5 O2 => 2-Octaprenyl-3-methyl-5-hydroxy-6-methoxy-1,4-benzoquinol | cytosol | - | yleB [Z0811] | -
3-Dimethylubiquinonol 3-methyltransferase | 2-Octaprenyl-3-methyl-5-hydroxy-6-methoxy-1,4-benzoquinol + S-Adenosyl-L-methionine => S-Adenosyl-L-homocysteine + H+ + Ubiquinol-8 | cytosol | 2.1.1.64 | ubiG [Z3486] | -
2-Octaprenyl-3-methyl-6-methoxy-1,4-benzoquinol hydroxylase (anaerobic) | 2-Octaprenyl-3-methyl-6-methoxy- 1,4-benzoquinol + 2 ATP + 3 H2O + NAD+ => 2-Octaprenyl-3-methyl-5-hydroxy-6-methoxy-1,4-benzoquinol + 2 ADP + 3 H+ + NADH + 2 Phosphate | cytosol | - | - | -
2-octaprenyl-6-methoxyphenol hydroxylase (anaerobic) | 2-Octaprenyl-6-methoxyphenol + 2 ATP + 3 H2O + NAD+ => 2-Octaprenyl-6-methoxy-1,4-benzoquinol + 2 ADP + 3 H+ + NADH + 2 Phosphate | cytosol | - | - | -
2-Octaprenylphenol hydroxylase (anaerobic) | 2-Octaprenylphenol + 2 ATP + 3 H2O + NAD+ => 2-Octaprenyl-6-hydroxyphenol + 2 ADP + 3 H+ + NADH + 2 Phosphate | cytosol | - | - | -
Undecaprenyl diphosphate synthase | Farnesyl diphosphate + 8 Isopentenyl diphosphate => 8 Diphosphate + Undecaprenyl diphosphate | cytosol | 2.5.1.31 | yaeS [Z0185] | -
Isopentenyl-diphosphate D-isomerase | Isopentenyl diphosphate <=> Dimethylallyl diphosphate | cytosol | 5.3.3.2 | Z4227 | -
1-hydroxy-2-methyl-2-(E)-butenyl 4-diphosphate reductase (ipdp) | 1-hydroxy-2-methyl-2-(E)-butenyl 4-diphosphate + H+ + NADH => H2O + Isopentenyl diphosphate + NAD+ | cytosol | 1.17.1.2 | lytB [Z0034] | -
2C-methyl-D-erythritol 2,4 cyclodiphosphate dehydratase | 2-C-methyl-D-erythritol 2,4-cyclodiphosphate + NADH => 1-hydroxy-2-methyl-2-(E)-butenyl 4-diphosphate + H2O + NAD+ | cytosol | - | gcpE [Z3778] | -
Pyridoxine 5'-phosphate synthase | 1-deoxy-D-xylulose 5-phosphate + NAD+ + O-Phospho-4-hydroxy-L-threonine => CO2 + 2 H2O + H+ + NADH + Pyridoxine 5'-phosphate + Phosphate | cytosol | - | pdxA [Z0061] and pdxJ [Z3845] | -
Pyridoxine 5'-phosphate oxidase (anaerboic | NAD+ + Pyridoxine 5'-phosphate => H+ + NADH + Pyridoxal 5'-phosphate | cytosol | - | - | -
D-alanine transaminase | D-Alanine + Pyridoxal 5'-phosphate => Pyridoxamine 5'-phosphate + Pyruvate | cytosol | - | glyA [Z3827] or ybjU [Z1104] | -
Hypothetical enyme | H2O + Pyridoxamine 5'-phosphate => Phosphate + Pyridoxamine | cytosol | 3.1.3.74 | - | -
Pyridoxamine kinase | ATP + Pyridoxamine => ADP + H+ + Pyridoxamine 5'-phosphate | cytosol | 2.7.1.35 | pdxK [Z3684] | -
Pyridoxamine 5'-phosphate oxidase | H2O + O2 + Pyridoxamine 5'-phosphate => Hydrogen peroxide + Ammonium + Pyridoxal 5'-phosphate | cytosol | 1.4.3.5 | pdxH [Z2652] | -
Alanine transaminase | L-Alanine + Pyridoxal 5'-phosphate => Pyridoxamine 5'-phosphate + Pyruvate | cytosol | - | ybjU [Z1104] or glyA [Z3827] | -
Pyridoxal 5-phosphate phosphatase | H2O + Pyridoxal 5'-phosphate => Phosphate + Pyridoxal | cytosol | 3.1.3.74 | cof [Z0553] or Z5347 or ybhA [Z0936] | -
Pyridoxal kinase | ATP + Pyridoxal => ADP + H+ + Pyridoxal 5'-phosphate | cytosol | 2.7.1.35 | pdxY [Z2648] or pdxK [Z3684] | -
Pyridoxine 5'-phosphate oxidase | O2 + Pyridoxine 5'-phosphate => Hydrogen peroxide + Pyridoxal 5'-phosphate | cytosol | 1.4.3.5 | pdxH [Z2652] | -
Pyridoxine 5-phosphate phosphatase | H2O + Pyridoxine 5'-phosphate => Phosphate + Pyridoxine | cytosol | 3.1.3.74 | ybhA [Z0936] | -
Pyridoxine kinase | ATP + Pyridoxine => ADP + H+ + Pyridoxine 5'-phosphate | cytosol | 2.7.1.35 | pdxK [Z3684] | -
Thiazole phosphate synthesis | ATP + Dehydroglycine + 1-deoxy-D-xylulose 5-phosphate + H+ + IscS with bound sulfur + NADPH => 4-Methyl-5-(2-phosphoethyl)-thiazole + AMP + CO2 + 2 H2O + IscS sulfur acceptor protein + NADP+ + Diphosphate | cytosol | - | yfhO [Z3797] and thiF [Z5567] and thiH [Z5564] and yajK [Z0526] and thiS [Z5566] | -
Thiamine-phosphate diphosphorylase | 2-Methyl-4-amino-5-hydroxymethylpyrimidine diphosphate + 4-Methyl-5-(2-phosphoethyl)-thiazole + H+ => Diphosphate + Thiamin monophosphate | cytosol | 2.5.1.3 | thiE [Z5568] | -
Thiamine-phosphate kinase | ATP + Thiamin monophosphate => ADP + Thiamine diphosphate | cytosol | 2.7.4.16 | thiL [Z0519] | -
Thiamin pyrophosphatase | H2O + Thiamine diphosphate => H+ + Phosphate + Thiamin monophosphate | cytosol | 3.6.1.-, 3.6.1.15 | Z1863 | -
ThDP adenylyl transferase | ADP + H+ + Thiamine diphosphate => Adenosine thiamine triphosphate + Phosphate | cytosol | 2.7.7 | - | -
ISC Cysteine desulfuration | L-Cysteine + IscS sulfur acceptor protein => L-Alanine + IscS with bound sulfur | cytosol | - | yfhO [Z3797] | -
8-amino-7-oxononanoate synthase | L-Alanine + Pimeloyl-[acyl-carrier protein] => 8-Amino-7-oxononanoate + Acyl carrier protein + CO2 | cytosol | 2.3.1.47 | bioF [Z0995] | -
Adenosylmethionine-8-amino-7-oxononanoate transaminase | 8-Amino-7-oxononanoate + S-Adenosyl-L-methionine <=> S-Adenosyl-4-methylthio-2-oxobutanoate + 7,8-Diaminononanoate | cytosol | 2.6.1.62 | bioA [Z0993] | -
Dethiobiotin synthase | ATP + CO2 + 7,8-Diaminononanoate => ADP + Dethiobiotin + 3 H+ + Phosphate | cytosol | 6.3.3.3 | bioD [Z0997] | -
Biotin synthase | [2Fe-2S] iron-sulfur cluster + S-Adenosyl-L-methionine + Dethiobiotin => [2Fe-1S] desulfurated iron-sulfur cluster + Biotin + 5'-Deoxyadenosine + H+ + L-Methionine | cytosol | - | bioB [Z0994] | -
ISC [2Fe-2S] regeneration | [2Fe-1S] desulfurated iron-sulfur cluster + IscS with bound sulfur + IscU scaffold protein => 4 H+ + IscS sulfur acceptor protein + IscU with bound [2Fe-2S] cluster | cytosol | - | yfhO [Z3797] and Z3796 | -
ISC [2Fe-2S] Synthesis II | FADH2 + 2 Fe2+ + 2 IscS with bound sulfur + IscU with bound [2Fe-2S] cluster => FAD + 6 H+ + 2 IscS sulfur acceptor protein + IscU with two bound [2Fe-2S] clusters | cytosol | - | cyaY [Z5323] and yfhO [Z3797] and Z3796 | -
ISC [4Fe-4S] Reduction | FADH2 + 2 H+ + IscU with two bound [2Fe-2S] clusters => FAD + IscU with bound [4Fe-4S] cluster | cytosol | - | Z3796 | -
ISC [4Fe-4S] Transfer | 4 H+ + IscU with bound [4Fe-4S] cluster => [4Fe-4S] iron-sulfur cluster + IscU scaffold protein | cytosol | - | yfhF [Z3795] and Z3796 | -
Iron-sulfur cluster damage (peroxide, spontaneous) | 2 [4Fe-4S] iron-sulfur cluster + Hydrogen peroxide + 2 H+ => 2 [3Fe-4S] damaged iron-sulfur cluster + 2 Iron (Fe3+) + 2 H2O | cytosol | - | none (spontaneous) | -
Iron-sulfur cluster repair | [3Fe-4S] damaged iron-sulfur cluster + Fe2+ => [4Fe-4S] iron-sulfur cluster | cytosol | - | ytfE [Z5820] | -
Iron-sulfur cluster damage (nitrous oxide, spontaneous) | 2 [4Fe-4S] iron-sulfur cluster + 2 H+ + 2 Nitric oxide => 2 [3Fe-4S] damaged iron-sulfur cluster + 2 Iron (Fe3+) + H2O + Nitrous oxide | cytosol | - | none (spontaneous) | -
Fe(III) reduction | FADH2 + 2 Iron (Fe3+) => FAD + 2 Fe2+ + 2 H+ | cytosol | - | ubiB [Z5365] | -
Ferrochelatase | Fe2+ + Protoporphyrin => 2 H+ + Protoheme | cytosol | 4.99.1.1 | hemH [Z0592] | -
ISC [2Fe-2S] Synthesis | FADH2 + 2 Fe2+ + 2 IscS with bound sulfur + IscU scaffold protein => FAD + 6 H+ + 2 IscS sulfur acceptor protein + IscU with bound [2Fe-2S] cluster | cytosol | - | cyaY [Z5323] and yfhO [Z3797] and Z3796 | -
ISC [2Fe-2S] Transfer | 4 H+ + IscU with bound [2Fe-2S] cluster => [2Fe-2S] iron-sulfur cluster + IscU scaffold protein | cytosol | - | yfhF [Z3795] and Z3796 | -
SUF [2Fe-2S] Synthesis | ATP + FADH2 + 2 Fe2+ + H2O + SufBCD scaffold complex + 2 SufSE with bound sulfur => ADP + FAD + 7 H+ + Phosphate + SufBCD with bound [2Fe-2S] cluster + 2 SufSE sulfur acceptor complex | cytosol | - | cyaY [Z5323] and ynhE [Z2711] and ynhD [Z2710] and ynhC [Z2709] and ynhA [Z2707] and Z2708 | -
SUF [2Fe-2S] Synthesis II | ATP + FADH2 + 2 Fe2+ + H2O + SufBCD with bound [2Fe-2S] cluster + 2 SufSE with bound sulfur => ADP + FAD + 7 H+ + Phosphate + SufBCD with two bound [2Fe-2S] clusters + 2 SufSE sulfur acceptor complex | cytosol | - | cyaY [Z5323] and ynhE [Z2711] and ynhD [Z2710] and ynhC [Z2709] and ynhA [Z2707] and Z2708 | -
SUF [4Fe-4S] Reduction | FADH2 + 2 H+ + SufBCD with two bound [2Fe-2S] clusters => FAD + SufBCD with bound [4Fe-4S] cluster | cytosol | - | ynhE [Z2711] and ynhD [Z2710] and ynhC [Z2709] | -
SUF [4Fe-4S] Transfer | 4 H+ + SufBCD with bound [4Fe-4S] cluster => [4Fe-4S] iron-sulfur cluster + SufBCD scaffold complex | cytosol | - | ydiC [Z2712] and ynhE [Z2711] and ynhD [Z2710] and ynhC [Z2709] | -
Lipoate synthase | [4Fe-4S] iron-sulfur cluster + 2 S-Adenosyl-L-methionine + H+ + NAD+ + Octanoate (protein bound) => [2Fe-2S] iron-sulfur cluster + 2 5'-Deoxyadenosine + 2 Fe2+ + Lipoate (protein bound) + 2 L-Methionine + NADH | cytosol | - | lipA [Z0773] | -
5'-deoxyadenosine nuclosidase | 5'-Deoxyadenosine + H2O => 5'-deoxyribose + Adenine | cytosol | - | pfs [Z0170] | -
Sirohydrochlorin ferrochelatase | Fe2+ + Sirohydrochlorin => 3 H+ + Siroheme | cytosol | 4.99.1.4 | cysG [Z4729] | -
SUF [2Fe-2S] regeneration | [2Fe-1S] desulfurated iron-sulfur cluster + ATP + H2O + SufBCD scaffold complex + SufSE with bound sulfur => ADP + 5 H+ + Phosphate + SufBCD with bound [2Fe-2S] cluster + SufSE sulfur acceptor complex | cytosol | - | ynhE [Z2711] and ynhD [Z2710] and ynhC [Z2709] and ynhA [Z2707] and Z2708 | -
SUF [2Fe-2S] Transfer | 4 H+ + SufBCD with bound [2Fe-2S] cluster => [2Fe-2S] iron-sulfur cluster + SufBCD scaffold complex | cytosol | - | ydiC [Z2712] and ynhE [Z2711] and ynhD [Z2710] and ynhC [Z2709] | -
SUF Cysteine desulfuration | L-Cysteine + SufSE sulfur acceptor complex => L-Alanine + SufSE with bound sulfur | cytosol | - | ynhA [Z2707] and Z2708 | -
MoaD sulfuration (nadh, assumed) | IscS with bound sulfur + MoaD Protein with bound AMP + NADH => AMP + IscS sulfur acceptor protein + MoaD Protein with thiocarboxylate + NAD+ | cytosol | - | yfhO [Z3797] and moaD [Z1003] | -
Molybdopterin synthase | Cyclic pyranopterin monophosphate + Copper + 2 MoaD Protein with thiocarboxylate => 5 H+ + 2 MoaD Protein with carboxylate + Molybdopterin | cytosol | - | moaD [Z1003] and moaE [Z1004] | -
Molybdopterin synthase sulfurylase | ATP + H+ + MoaD Protein with carboxylate => MoaD Protein with bound AMP + Diphosphate | cytosol | - | moeB [Z1049] | -
Molybdopterin adenylyltransferase | ATP + H+ + Molybdopterin => Adenylated molybdopterin + Diphosphate | cytosol | 2.7.7.75 | mog [Z0009] | -
Tungsten bispterin cofactor synthase | Adenylated molybdopterin + Tungsten binding cofactor => AMP + Tungsten bispterin cofactor + Copper | cytosol | - | moeA [Z1050] | -
Tungsten bispterin guanine dinucleotide synthase (single GDP) | Tungsten bispterin cofactor + GTP + H+ => Tungsten bispterin cofactor mono-guanine dinucleotide + Diphosphate | cytosol | - | mobA [Z5389] or (mobA [Z5389] and mobB [Z5388]) | -
Tungsten bispterin guanine dinucleotide synthase | Tungsten bispterin cofactor mono-guanine dinucleotide + GTP + H+ => Tungsten bispterin cofactor guanine dinucleotide + Diphosphate | cytosol | - | mobA [Z5389] or (mobA [Z5389] and mobB [Z5388]) | -
Bis-molybdenum cofactor synthase | Molybdenum cofactor + Adenylated molybdopterin => AMP + Bis-molybdenum cofactor + Copper | cytosol | - | moeA [Z1050] | -
Bis-molybdopterin guanine dinucleotide synthase (single GDP) | Bis-molybdenum cofactor + GTP + H+ => Bis-molybdopterin mono-guanine dinucleotide + Diphosphate | cytosol | - | mobA [Z5389] or (mobA [Z5389] and mobB [Z5388]) | -
Bis-molybdopterin guanine dinucleotide synthase | Bis-molybdopterin mono-guanine dinucleotide + GTP + H+ => Bis-molybdopterin guanine dinucleotide + Diphosphate | cytosol | - | mobA [Z5389] or (mobA [Z5389] and mobB [Z5388]) | -
Molybdenum cofactor synthase | 2 H+ + Molybdate + Adenylated molybdopterin => AMP + Copper + H2O + Molybdenum cofactor | cytosol | - | moeA [Z1050] | -
Molybdopterin cytidine dinucleotide synthase | CTP + H+ + Molybdenum cofactor => Molybdopterin cytosine dinucleotide + Diphosphate | cytosol | - | ygfJ [Z4216] | -
Molybdopterin guanine dinucleotide synthase | GTP + H+ + Molybdenum cofactor => Molybdopterin guanine dinucleotide + Diphosphate | cytosol | - | mobA [Z5389] or (mobA [Z5389] and mobB [Z5388]) | -
Tungsten pterin cofactor synthase | 2 H+ + Adenylated molybdopterin + Tungstate => AMP + Copper + H2O + Tungsten binding cofactor | cytosol | - | moeA [Z1050] | -
Thiazole phosphate synthesis | ATP + L-Cysteine + 1-deoxy-D-xylulose 5-phosphate + L-Tyrosine => 4-Hydroxy-benzyl alcohol + 4-Methyl-5-(2-phosphoethyl)-thiazole + L-Alanine + AMP + CO2 + H2O + H+ + Diphosphate | cytosol | - | yfhO [Z3797] and thiF [Z5567] and (thiH [Z5564] and thiG [Z5565]) and yajK [Z0526] and thiS [Z5566] | -
Gamma-glutamylcysteine synthetase | ATP + L-Cysteine + L-Glutamate => ADP + Gamma-L-Glutamyl-L-cysteine + H+ + Phosphate | cytosol | 6.3.2.2 | gshA [Z3989] | -
Glutathione synthetase | ATP + Gamma-L-Glutamyl-L-cysteine + Glycine => ADP + Reduced glutathione + H+ + Phosphate | cytosol | 6.3.2.3 | gshB [Z4292] | -
Formaldehyde glutathione ligase (spontaneous) | Formaldehyde + Reduced glutathione <=> Hydroxymethylglutathione | cytosol | 4.4.1.22 | none (spontaneous) | -
Formaldehyde dehydrogenase | Hydroxymethylglutathione + NAD+ <=> S-Formylglutathione + H+ + NADH | cytosol | 1.1.1.284 | adhC [Z0456] | -
S-Formylglutathione hydralase | S-Formylglutathione + H2O => Formate + Reduced glutathione + H+ | cytosol | 3.1.2.12 | yeiG [Z3410] or yaiM [Z0455] | -
Glutathione oxidoreductase | Oxidized glutathione + H+ + NADPH <=> 2 Reduced glutathione + NADP+ | cytosol | 1.8.1.7 | gor [Z4900] | -
Glutamyl-tRNA synthetase | ATP + L-Glutamate + TRNA (Glu) => AMP + L-Glutamyl-tRNA(Glu) + Diphosphate | cytosol | 6.1.1.17, 6.1.1.24 | gltX [Z3665] | -
Glutamyl-tRNA reductase | L-Glutamyl-tRNA(Glu) + H+ + NADPH => L-Glutamate 1-semialdehyde + NADP+ + TRNA (Glu) | cytosol | 1.2.1.70 | hemA [Z1981] | -
Glutamate-1-semialdehyde aminotransferase | L-Glutamate 1-semialdehyde <=> 5-Amino-4-oxopentanoate | cytosol | 5.4.3.8 | hemL [Z0165] | -
Porphobilinogen synthase | 2 5-Amino-4-oxopentanoate => 2 H2O + H+ + Porphobilinogen | cytosol | 4.2.1.24 | hemB [Z0468] | -
Hydroxymethylbilane synthase | H2O + 4 Porphobilinogen => Hydroxymethylbilane + 4 Ammonium | cytosol | 2.5.1.61, 4.3.1.8 | hemC [Z5319] | -
Uroporphyrinogen-III synthase | Hydroxymethylbilane => H2O + Uroporphyrinogen III | cytosol | 4.2.1.75 | hemD [Z5318] | -
Uroporphyrinogen methyltransferase | 2 S-Adenosyl-L-methionine + Uroporphyrinogen III => 2 S-Adenosyl-L-homocysteine + Dihydrosirohydrochlorin + H+ | cytosol | 2.1.1.107 | hemX [Z5317] or cysG [Z4729] | -
Sirohydrochlorin dehydrogenase (NAD) | Dihydrosirohydrochlorin + NAD+ => H+ + NADH + Sirohydrochlorin | cytosol | 1.3.1.76 | cysG [Z4729] | -
Sirohydrochlorin cobaltochelatase | Co2+ + Dihydrosirohydrochlorin => Cobalt-precorrin-2 + 2 H+ | cytosol | 4.99.1.3 | cysG [Z4729] | -